Measured equilibrium constants and enthalpies of enzyme-catalysed reactions
formate(aq) + NADP(aq) + H2O(l) = carbon dioxide(aq) + NADPH(aq)
  Yamamoto I.; Saiki T.; Liu S.M.; Ljungdahl L.G.; J. Biol. Chem.; 258 1826 (1983). Method: spectrophotometry. Buffer: triethanolamine-maleate (0.1 mol dm-3).
  - K' 650, T 328.15 K, pH 7.5, rating C

Thermodynamics of the reactions of formate dehydrogenase (NADP+) (EC 1.2.1.43), NIST TECRDB.